Pathway: L-proline biosynthesis
Organism: Campylobacter jejuni subsp. jejuni serotype O:2 (strain ATCC 700819 / NCTC 11168)

Class: Amino-acid biosynthesis

Sub-pathway: L-glutamate 5-semialdehyde from L-glutamate
Step 1 of 2: Glutamate 5-kinase, gene proB (Cj0097), UniProt Q9PJ29, EC 2.7.2.11
  L-glutamate + ATP = L-glutamyl 5-phosphate + ADP [RHEA:14877]
  Location: Cytoplasm
  Function: Catalyzes the transfer of a phosphate group to glutamate to form L-glutamate 5-phosphate.
  Evidence for the pathway: by sequence model
Step 2 of 2: Gamma-glutamyl phosphate reductase, gene proA (Cj0558c), UniProt P53000, EC 1.2.1.41
  L-glutamate 5-semialdehyde + phosphate + NADP(+) = L-glutamyl 5-phosphate + NADPH + H(+) [RHEA:19541]
  Location: Cytoplasm
  Function: Catalyzes the NADPH-dependent reduction of L-glutamate 5-phosphate into L-glutamate 5-semialdehyde and phosphate. The product spontaneously undergoes cyclization to form 1-pyrroline-5-carboxylate.
  Evidence for the pathway: by sequence model
